Organism: Xanthomonas oryzae pv. oryzae (strain MAFF 311018)

Sub-pathway: UDP from UMP (UMPK route)
Step 1 of 1: Uridylate kinase, gene pyrH (XOO1864), UniProt Q2P4A8, EC 2.7.4.22
  UMP + ATP = UDP + ADP [RHEA:24400]
  Regulation: Inhibited by UTP.
  Location: Cytoplasm
  Function: Catalyzes the reversible phosphorylation of UMP to UDP.
  Evidence for the pathway: by sequence model

Sub-pathway: CTP from UDP
Step 2 of 2: CTP synthase, gene pyrG (XOO2817), UniProt Q2P1K5, EC 6.3.4.2
  UTP + L-glutamine + ATP + H2O = CTP + L-glutamate + ADP + phosphate + 2 H(+) [RHEA:26426]
  L-glutamine + H2O = L-glutamate + NH4(+) [RHEA:15889]
  UTP + NH4(+) + ATP = CTP + ADP + phosphate + 2 H(+) [RHEA:16597]
  Regulation: Allosterically activated by GTP, when glutamine is the substrate; GTP has no effect on the reaction when ammonia is the substrate. The allosteric effector GTP functions by stabilizing the protein conformation that binds the tetrahedral intermediate(s) formed during glutamine hydrolysis. Inhibited by the product CTP, via allosteric rather than competitive inhibition.
  Function: Catalyzes the ATP-dependent amination of UTP to CTP with either L-glutamine or ammonia as the source of nitrogen. Regulates intracellular CTP levels through interactions with the four ribonucleotide triphosphates.
  Evidence for the pathway: by sequence model

Pathway: CTP biosynthesis via de novo pathway (pyrimidine metabolism) in Xanthomonas oryzae pv. oryzae (strain MAFF 311018).
